dolichyl glucosyl phosphate biosynthesis
GO-CAM causal activity model. Organism: Saccharomyces cerevisiae S288C.

Steps, upstream to downstream:
1. phosphoglucomutase activity, enabled by PGM1 [automatically integrated combinatorial: GO_REF:0000123]
   D-glucopyranose 6-phosphate => alpha-D-glucose 1-phosphate(2-) [GO_REF:0000123]
   occurs in: cytosol [GO_REF:0000123]
   part of: carbohydrate biosynthetic process [GO_REF:0000123]
   provides input for step 4 (UGP1 UTP:glucose-1-phosphate uridylyltransferase activity) [automatically integrated combinatorial: GO_REF:0000123]; step 3 (YHL012W UTP:glucose-1-phosphate uridylyltransferase activity) [automatically integrated combinatorial: GO_REF:0000123]
2. phosphoglucomutase activity, enabled by PGM2 [automatically integrated combinatorial: GO_REF:0000123]
   D-glucopyranose 6-phosphate => alpha-D-glucose 1-phosphate(2-) [GO_REF:0000123]
   occurs in: cytosol [GO_REF:0000123]
   part of: carbohydrate biosynthetic process [GO_REF:0000123]
   provides input for step 4 (UGP1 UTP:glucose-1-phosphate uridylyltransferase activity) [automatically integrated combinatorial: GO_REF:0000123]; step 3 (YHL012W UTP:glucose-1-phosphate uridylyltransferase activity) [automatically integrated combinatorial: GO_REF:0000123]
3. UTP:glucose-1-phosphate uridylyltransferase activity, enabled by YHL012W [automatically integrated combinatorial: GO_REF:0000123]
   alpha-D-glucose 1-phosphate(2-) + hydron + UTP(4-) => UDP-alpha-D-glucose(2-) + diphosphoric acid [GO_REF:0000123]
   occurs in: cytosol [GO_REF:0000123]
   part of: carbohydrate biosynthetic process [GO_REF:0000123]
   provides input for step 5 (ALG5 dolichyl-phosphate beta-glucosyltransferase activity) [automatically integrated combinatorial: GO_REF:0000123]
4. UTP:glucose-1-phosphate uridylyltransferase activity, enabled by UGP1 [automatically integrated combinatorial: GO_REF:0000123]
   hydron + UTP(4-) + alpha-D-glucose 1-phosphate(2-) => diphosphoric acid + UDP-alpha-D-glucose(2-) [GO_REF:0000123]
   occurs in: cytosol [GO_REF:0000123]
   part of: carbohydrate biosynthetic process [GO_REF:0000123]
   provides input for step 5 (ALG5 dolichyl-phosphate beta-glucosyltransferase activity) [automatically integrated combinatorial: GO_REF:0000123]
5. dolichyl-phosphate beta-glucosyltransferase activity, enabled by ALG5 [automatically integrated combinatorial: GO_REF:0000123]
   dolichyl phosphate + UDP-alpha-D-glucose(2-) => dolichyl beta-D-glucosyl phosphate(1-) + UDP(3-) [GO_REF:0000123]
   occurs in: cytosol [GO_REF:0000123]
   part of: carbohydrate biosynthetic process [GO_REF:0000123]

Gene products: ALG5, PGM1, PGM2, UGP1, YHL012W